Data on one enzyme class from the literature (BRENDA) (part 11 of 11)
Reaction: ATP + sphinganine = ADP + sphinganine 1-phosphate
Reaction and mechanism in plant: ATP + a sphingoid base = ADP + a sphingoid base 1-phosphate (overview on regulation) [Liu 2002]
Natural substrates and products in plant: ATP + sphinganine -> ADP + sphinganine 1-phosphate (overview on cellular functions) [Liu 2002]
Cloning in plant: overview [Liu 2002]
Natural substrates and products in Caenorhabditis elegans N2: ATP + sphingosine -> ADP + sphingosine 1-phosphate [Kim 2018]

Enzyme: EC 2.7.1.91: sphinganine kinase.
Protein in plant: studied in [Liu 2002]
Protein in Caenorhabditis elegans N2: studied in [Kim 2018]
Protein in Mus musculus C57BL/6: Sphk1 (Q8CI15) [Muenzer 2014]

References:
[Liu 2002] Liu, H.; Chakravarty, D.; Maceyka, M.; Milstien, S.; Spiegel, S. Sphingosine kinases: a novel family of lipid kinases (2002), Prog. Nucleic Acid Res. Mol. Biol., 71, 493-511.
[Muenzer 2014] Muenzer, P.; Schmid, E.; Walker, B.; Fotinos, A.; Chatterjee, M.; Rath, D.; Vogel, S.; Hoffmann, S.M.; Metzger, K.; Seizer, P.; Geisler, T.; Gawaz, M.; Borst, O.; Lang, F. Sphingosine kinase 1 (Sphk1) negatively regulates platelet activation and thrombus formation (2014), Am. J. Physiol. Cell Physiol., 307, C920-C927.
[Kim 2018] Kim, S.; Sieburth, D. Sphingosine kinase activates the mitochondrial unfolded protein response and is targeted to mitochondria by stress (2018), Cell Rep., 24, 2932-2945 .